Olfr716 (MGI:MGI:3030550)
Organism: Mus musculus
Type: Gene Ontology causal activity model

Annotated activities:
- Or2d36 acts causally upstream of or within G protein-coupled receptor signaling pathway [PMID 14611657]
- Or2d36 acts causally upstream of or within sensory perception of smell [PMID 14611657]
- Or2d36 has olfactory receptor activity [PMID 14611657]
Other statements:
- Or2d36 (located in membrane) [PMID 14611657]